EC 5.3.1.9: glucose-6-phosphate isomerase (BRENDA) (part 4 of 6)
Reaction: alpha-D-glucose 6-phosphate = beta-D-fructofuranose 6-phosphate

Protein in Pyrobaculum aerophilum: studied in [Swan 2004a]; pgi/pmi (Q8ZWV0) (biunctional phosphoglucose/phosphomannose isomerase EC 5.3.1.9 and 5.3.1.8, resp.) [Swan 2004b]; bifunctional phosphoglucose/phosphomannose isomerase EC 5.3.1.8 and EC5.3.1.9, overexpression in Escherichia coli [Hansen 2004a]; pgi/pmi (Q8ZWV0) (bifunctional phosphoglucose isomerase/phosphomannose isomerase, EC 5.3.1.9 and 5.3.1.8, resp.) [Swan 2004c]
Substrates and products in Pyrobaculum aerophilum: D-fructose 6-phosphate <=> D-glucose 6-phosphate [Hansen 2004a]; D-glucose 6-phosphate <=> D-fructose 6-phosphate [Hansen 2004a]
Inhibitors (-) in Pyrobaculum aerophilum: 6-phosphogluconate [Hansen 2004a]; erythrose-4-phosphate [Hansen 2004a]; 5-phosphoarabinonate [Swan 2004c]
Ki in Pyrobaculum aerophilum: 0.0014 mM for erythrose-4-phosphate (pH 7.4, 50°C) [Hansen 2004a]; 0.11 mM for 6-phosphogluconate (pH 7.4, 50°C) [Hansen 2004a]
KM in Pyrobaculum aerophilum: 0.06 mM for D-fructose 6-phosphate (pH 7.4, 80°C) [Hansen 2004a]; 0.3 mM for D-fructose 6-phosphate (pH 7.4, 50°C) [Hansen 2004a]; 1.9 mM for D-glucose 6-phosphate (pH 7.4, 80°C) [Hansen 2004a]; 2.7 mM for D-glucose 6-phosphate (pH 7.4, 50°C) [Hansen 2004a]
Subunits in Pyrobaculum aerophilum: dimer (2 * 36000, SDS-PAGE, 2 * 33548, calculated) [Hansen 2004a]
Molecular weight in Pyrobaculum aerophilum: 33548 Da (2 * 36000, SDS-PAGE, 2 * 33548, calculated) [Hansen 2004a]; 36000 Da (2 * 36000, SDS-PAGE, 2 * 33548, calculated) [Hansen 2004a]; 65000 Da (sedimentation equilibrium, analytical ultracentrifugation) [Hansen 2004a]
pH optimum in Pyrobaculum aerophilum: 7.4 [Hansen 2004a]
pH range in Pyrobaculum aerophilum: 6.3-8.8 (more than 50% of maximum activity in this range) [Hansen 2004a]
Temperature optimum in Pyrobaculum aerophilum: 100 °C [Hansen 2004a]
Thermal stability in Pyrobaculum aerophilum: 100 °C (melting temperature for thermal unfolding, 60 min, 50% residual activity) [Hansen 2004a]
Crystal structure in Pyrobaculum aerophilum: both in complex with fructose 6-phosphate and with glucose 6-phosphate [Swan 2004b]; both native form and in complex with 5-phosphoarabinonate [Swan 2004c]
Organism in Pyrobaculum aerophilum: biunctional phosphoglucose/phosphomannose isomerase EC 5.3.1.9 and 5.3.1.8, resp. [Swan 2004a]

Protein in Bos taurus: studied in [Noltmann 1972, Cini 1988]
Substrates and products in Bos taurus: Fructose 6-phosphate -> Glucose 6-phosphate (r) [Noltmann 1972]; Glucose 6-phosphate -> Fructose 6-phosphate (r) [Noltmann 1972]
KM in Bos taurus: 0.07 mM for fructose 6-phosphate (mammary gland enzyme) [Noltmann 1972]; 0.1 mM for fructose 6-phosphate [Noltmann 1972]; 0.12-0.57 mM for glucose 6-phosphate (mammary gland enzyme, values of 0.12 mM and 0.57 mM are determined by different authors) [Noltmann 1972]; 0.09 mM for fructose 6-phosphate (isozyme 1 and isozyme 2) [Cini 1988]; 0.1 mM for fructose 6-phosphate (fructose 6-phosphate, isozyme 4) [Cini 1988]; 0.11 mM for fructose 6-phosphate (isozyme 3) [Cini 1988]; 0.45 mM for glucose 6-phosphate (isozyme 4) [Cini 1988]; 0.46 mM for fructose 6-phosphate (glucose 6-phosphate, isozyme 2) [Cini 1988]; 0.51 mM for glucose 6-phosphate (isozyme 1) [Cini 1988]; 0.58 mM for glucose 6-phosphate (isozyme 3) [Cini 1988]
Source tissue in Bos taurus: intestinal mucosa [Noltmann 1972]; mammary gland [Noltmann 1972]; milk [Noltmann 1972]; heart [Cini 1988]
Subunits in Bos taurus: dimer [Noltmann 1972]; dimer (2 * 59000, isoenzyme 1-5, SDS-PAGE) [Cini 1988]
Molecular weight in Bos taurus: 48000 Da (mammary gland, low speed sedimentation without reaching equilibrium) [Noltmann 1972]; 59000 Da (2 * 59000, isoenzyme 1-5, SDS-PAGE) [Cini 1988]; 118000 Da (isoenzymes 1-4, gel filtration) [Cini 1988]
Stability in Bos taurus: the most basic of the five isoenzymes is more stable than the more acidic isoenzymes at pH extremes, at high ionic strength, in the presence of denaturants, or upon exposure to proteases [Cini 1988]
Purification in Bos taurus: 5 isoenzymes [Cini 1988]

Protein in Geobacillus stearothermophilus: studied in [Nosoh 1975, Marchand 1989, Hsiao 1997]; pgi2 (P13376) [Chou 2000, Sun 1999]
Natural substrates and products in Geobacillus stearothermophilus: the enzyme plays a central role in both the glycolysis and the gluconeogenesis pathways [Sun 1999]
Substrates and products in Geobacillus stearothermophilus: Glucose 6-phosphate -> Fructose 6-phosphate [Nosoh 1975, Marchand 1989]; the enzyme has cell-motility-stimulating activity on mouse colon cancer cells [Sun 1999]
Inhibitors (-) in Geobacillus stearothermophilus: 6-phosphogluconate [Nosoh 1975, Marchand 1989, Hsiao 1997]; phosphate [Nosoh 1975]; 5-phospho-D-arabinonate [Chou 2000]; N-bromoacetylethanolamine phosphate [Chou 2000]
KM in Geobacillus stearothermophilus: 0.048 mM for fructose 6-phosphate [Marchand 1989]
Molecular weight in Geobacillus stearothermophilus: 172000 Da (sedimentation equilibrium analysis) [Nosoh 1975]
Temperature optimum in Geobacillus stearothermophilus: 70 °C [Nosoh 1975]
Thermal stability in Geobacillus stearothermophilus: 50 °C (7 h, stable) [Nosoh 1975]; 65 °C (25% loss of activity after 1 h) [Nosoh 1975]
Storage in Geobacillus stearothermophilus: 4°C or -20°C, 20 mM Tris-acetate buffer, pH 8.0, stable for 1 month [Nosoh 1975]
Crystal structure in Geobacillus stearothermophilus: isozyme A and B [Hsiao 1997]; hanging drop vapor diffusion method, crystal structure of the enzyme complexed with 5-phospho-D-arabinonate and N-bromoacetylethanolamine phosphate at 2.5 A and 2.3 A resolution, respectively. The inhibitors bind to a region within the domains interface and interact with His306 from the other subunit [Chou 2000]; hanging drop vapor diffusion method, crystal strcuture at 2.3 A resolution [Sun 1999]
Cloning in Geobacillus stearothermophilus: isozyme A and B overexpressed in Escherichia coli [Hsiao 1997]
Purification in Geobacillus stearothermophilus: isozyme A and B [Hsiao 1997]
Names used in Geobacillus stearothermophilus: AMF [Sun 1999]; autocrine motility factor [Sun 1999]; Neuroleukin [Sun 1999]

Protein in Lacticaseibacillus casei: studied in [Pradhan 1980, Sanfelix-Haywood 2011]
Substrates and products in Lacticaseibacillus casei: Glucose 6-phosphate -> Fructose 6-phosphate [Pradhan 1980]; D-glucose 6-phosphate <=> D-fructose 6-phosphate [Sanfelix-Haywood 2011]
Inhibitors (-) in Lacticaseibacillus casei: erythrose 4-phosphate (activates enzyme form B with ribose 5-phosphate as substrate, inhibits activity of enzyme form A and B with glucose 6-phosphate as substrate, inhibits activity of enzyme form A with glucose 6-phosphate as substrate) [Pradhan 1980]; Maleic anhydride [Pradhan 1980]
Function in Lacticaseibacillus casei: physiological function (the Pgi activity is limiting in the control BL310 strain during growth on lactose or galactose. The level of Pgi enzyme activity controls the level of production of those UDP-glucose and UDP-galactose in galactose) [Sanfelix-Haywood 2011]
Expression in Lacticaseibacillus casei: down-regulated (alpha-phosphoglucomutase overexpression in strain BL311 leads to diminished levels of Pgi activity) [Sanfelix-Haywood 2011]
Source tissue in Lacticaseibacillus casei: culture condition:galactose-grown cell [Sanfelix-Haywood 2011]; culture condition:lactose-grown cell [Sanfelix-Haywood 2011]
Subunits in Lacticaseibacillus casei: dimer (2 * 34000, enzyme form B, gel filtration after equilibration with SDS) [Pradhan 1980]; tetramer (4 * 34000, enzyme form A, gel filtration after equilibration with SDS) [Pradhan 1980]
Molecular weight in Lacticaseibacillus casei: 34000 Da (2 * 34000, enzyme form B, gel filtration after equilibration with SDS) [Pradhan 1980]; 34000 Da (4 * 34000, enzyme form A, gel filtration after equilibration with SDS) [Pradhan 1980]; 67700 Da (enzyme form B, gel filtration) [Pradhan 1980]; 135000 Da (enzyme form A, gel filtration) [Pradhan 1980]
pH optimum in Lacticaseibacillus casei: 3 (ribose 5-phosphate, enzyme form A) [Pradhan 1980]; 7 (ribose 5-phosphate, enzyme form B) [Pradhan 1980]; 7.5 (glucose 6-phosphate, enzyme forms A and B) [Pradhan 1980]
Storage in Lacticaseibacillus casei: -10°C, in magnesium acetate solution, stable for several weeks [Pradhan 1980]
Purification in Lacticaseibacillus casei: multiple forms: A, B and C [Pradhan 1980]
Names used in Lacticaseibacillus casei: PGI [Sanfelix-Haywood 2011]; Phosphoglucose isomerase [Sanfelix-Haywood 2011]

Protein in Escherichia coli: studied in [Noltmann 1972, Gao 2005]; K10 [Schreyer 1980]; phosphoglucose isomerase-like activity associated with the carboxy-terminal domains of glucosamine-6-phosphate synthase [Leriche 1996]
Natural substrates and products in Escherichia coli: the formation of phosphoglucose isomerase is under respiratory control, during anaerobiosis the enzyme is derepressed parallely with other glycolytic enzymes [Schreyer 1980]
Substrates and products in Escherichia coli: Fructose 6-phosphate -> Glucose 6-phosphate [Noltmann 1972, Leriche 1996]; D-fructose 6-phosphate <=> D-glucose 6-phosphate [Gao 2005]; D-glucose 6-phosphate <=> D-fructose 6-phosphate [Gao 2005]
Inhibitors (-) in Escherichia coli: 6-phosphogluconate [Noltmann 1972, Schreyer 1980]
KM in Escherichia coli: 0.2 mM for fructose 6-phosphate (enzyme forms PGI I and PGI II) [Schreyer 1980]; 0.147 mM for D-fructose 6-phosphate (22°C, pH 7.4) [Gao 2005]; 0.28 mM for D-glucose 6-phosphate (22°C, pH 7.4) [Gao 2005]
Specific activity in Escherichia coli: mass spectrometry based method for the direct determination of kinetic konstants of enzyme [Gao 2005]; 212.6 µmol/min/mg (22°C, pH 7.4) [Gao 2005]
Subunits in Escherichia coli: dimer [Noltmann 1972]; dimer (2 * 59000, low-molecular weight form, SDS-PAGE) [Schreyer 1980]; tetramer (possible 4 * 59000, high-molecular weight form, SDS-PAGE) [Schreyer 1980]
Molecular weight in Escherichia coli: 59000 Da (2 * 59000, low-molecular weight form, SDS-PAGE) [Schreyer 1980]; 59000 Da (possible 4 * 59000, high-molecular weight form, SDS-PAGE) [Schreyer 1980]; 120000-130000 Da (low-molecular weight form PGI I, gel filtration, sucrose density gradient centrifugation) [Schreyer 1980]; 220000-234000 Da (high-molecular weight form PGI II, gel filtration) [Schreyer 1980]
Purification in Escherichia coli: 2 forms: low-molecular weight form PGI I, and high-molecular weight form PGI II [Schreyer 1980]

Protein in Cassia coluteoides: isoenzyme PGI I and II [Lee 1984]
Substrates and products in Cassia coluteoides: D-fructose 6-phosphate <=> D-glucose 6-phosphate [Lee 1984]; D-glucose 6-phosphate <=> D-fructose 6-phosphate [Lee 1984]
Inhibitors (-) in Cassia coluteoides: 6-phospho-2-deoxygluconate (glucose 6-phosphate as substrate) [Lee 1984]; 6-phosphogluconate (glucose 6-phosphate as substrate) [Lee 1984]; 6-Phosphomannonate (with glucose 6-phosphate as substrate) [Lee 1984]; erythrose 4-phosphate (glucose 6-phosphate as substrate) [Lee 1984]; mannitol 1-phosphate (glucose 6-phosphate as substrate) [Lee 1984]
KM in Cassia coluteoides: 0.14 mM for D-fructose 6-phosphate (isoenzyme PGI I from germinating seeds) [Lee 1984]; 0.23 mM for D-fructose 6-phosphate (isoenzyme PGI II from developing seeds) [Lee 1984]; 0.35 mM for D-fructose 6-phosphate (isoenzyme PGI II from germinating seeds) [Lee 1984]; 0.46 mM for D-fructose 6-phosphate (isoenzyme PGI I from developing seeds) [Lee 1984]; 0.83 mM for D-glucose 6-phosphate (isoenzyme PGI II from germinating seeds) [Lee 1984]; 1.1 mM for D-glucose 6-phosphate (isoenzyme PGI I from germinating seeds) [Lee 1984]; 1.3 mM for D-glucose 6-phosphate (isoenzyme PGI II from developing seeds) [Lee 1984]; 1.5 mM for D-glucose 6-phosphate (isoenzyme PGI I from developing seeds) [Lee 1984]
Source tissue in Cassia coluteoides: seed (developing and germinating) [Lee 1984]
Molecular weight in Cassia coluteoides: 120000-127000 Da (gel filtration, density gradient centrifugation) [Lee 1984]
pH optimum in Cassia coluteoides: 6-11 (isoenzyme PGI I) [Lee 1984]; 7-11 (isoenzyme PGI II) [Lee 1984]

Protein in Methanocaldococcus jannaschii: studied in [Rudolph 2004]
Substrates and products in Methanocaldococcus jannaschii: D-glucose 6-phosphate <=> D-fructose 6-phosphate [Rudolph 2004]
Inhibitors (-) in Methanocaldococcus jannaschii: 6-phosphogluconate (competitive) [Rudolph 2004]; erythrose 4-phosphate (competitive) [Rudolph 2004]
Ki in Methanocaldococcus jannaschii: 0.02 mM for 6-phosphogluconate (50°C, pH 6.3) [Rudolph 2004]; 0.06 mM for erythrose 4-phosphate (50°C, pH 6.3) [Rudolph 2004]
KM in Methanocaldococcus jannaschii: 0.04 mM for D-fructose 6-phosphate (50°C, pH 6.3) [Rudolph 2004]; 1 mM for D-glucose 6-phosphate (50°C, pH 6.3) [Rudolph 2004]
Subunits in Methanocaldococcus jannaschii: dimer (2 * 45000, SDS-PAGE) [Rudolph 2004]
Molecular weight in Methanocaldococcus jannaschii: 45000 Da (2 * 45000, SDS-PAGE) [Rudolph 2004]; 80000 Da (gel filtration) [Rudolph 2004]
pH optimum in Methanocaldococcus jannaschii: 6.3 [Rudolph 2004]
pH range in Methanocaldococcus jannaschii: 5.3-7 (50% of maximal activity at pH 6.3 and pH 7.0) [Rudolph 2004]
Temperature optimum in Methanocaldococcus jannaschii: 89 °C [Rudolph 2004]
Temperature range in Methanocaldococcus jannaschii: 60-95 °C (60°C: about 30% of maximal activity, 95°C: about 30% of maximal activity) [Rudolph 2004]
Thermal stability in Methanocaldococcus jannaschii: 80 °C (120 min, stable) [Rudolph 2004]; 90 °C (120 min, about 40% loss of activity) [Rudolph 2004]; 95 °C (120 min, about 90% loss of activity) [Rudolph 2004]; 100 °C (3 min, complete loss of activity) [Rudolph 2004]
Cloning in Methanocaldococcus jannaschii: expression in Escherichia coli [Rudolph 2004]

Protein in Methanosarcina mazei: studied in [Hansen 2005a]
Substrates and products in Methanosarcina mazei: D-fructose 6-phosphate <=> D-glucose 6-phosphate [Hansen 2005a]; D-glucose 6-phosphate <=> D-fructose 6-phosphate [Hansen 2005a]
Inhibitors (-) in Methanosarcina mazei: 6-phosphogluconate [Hansen 2005a]; EDTA [Hansen 2005a]; erythrose 4-phosphate [Hansen 2005a]; sorbitol-6-phosphate [Hansen 2005a]
Ki in Methanosarcina mazei: 0.03 mM for sorbitol-6-phosphate (pH 7.6, 37°C) [Hansen 2005a]; 0.15 mM for 6-phosphogluconate (pH 7.6, 37°C) [Hansen 2005a]; 1.8 mM for erythrose 4-phosphate (pH 7.4, 50°C) [Hansen 2005a]; 101 mM for EDTA (pH 7.6, 37°C) [Hansen 2005a]
KM in Methanosarcina mazei: 0.7 mM for D-fructose 6-phosphate (pH 7.6, 37°C) [Hansen 2005a]; 1 mM for D-glucose 6-phosphate (pH 7.6, 37°C) [Hansen 2005a]
Subunits in Methanosarcina mazei: monomer (1 * 30209, calculated, 1 * 28000, SDS-PAGE) [Hansen 2005a]
Molecular weight in Methanosarcina mazei: 28000 Da (gel filtration) [Hansen 2005a]; 30209 Da (1 * 30209, calculated, 1 * 28000, SDS-PAGE) [Hansen 2005a]
pH optimum in Methanosarcina mazei: 7.6 [Hansen 2005a]
Temperature optimum in Methanosarcina mazei: 57 °C [Hansen 2005a]
Thermal stability in Methanosarcina mazei: 97 °C (melting temperature) [Hansen 2005a]
Names used in Methanosarcina mazei: Cupin-PGI [Hansen 2005a]

Protein in Aeropyrum pernix: pgi/pmi (Q9YE01) (biunctional phosphoglucose/phosphomannose isomerase EC 5.3.1.9 and 5.3.1.8, resp.) [Hansen 2004b]
Substrates and products in Aeropyrum pernix: D-fructose 6-phosphate <=> D-glucose 6-phosphate [Hansen 2004b]; D-fructose 6-phosphate <=> D-mannose 6-phosphate [Hansen 2004b]; D-glucose 6-phosphate <=> D-fructose 6-phosphate [Hansen 2004b]; D-Mannose 6-phosphate <=> D-Fructose 6-phosphate [Hansen 2004b]
Inhibitors (-) in Aeropyrum pernix: 6-phosphogluconate [Hansen 2004b]; erythrose 4-phosphate [Hansen 2004b]
Ki in Aeropyrum pernix: 0.035 mM for erythrose 4-phosphate (80°C, pH 7.4) [Hansen 2004b]; 58 mM for 6-phosphogluconate (80°C, pH 7.4) [Hansen 2004b]
KM in Aeropyrum pernix: 0.21 mM for D-fructose 6-phosphate (50°C, pH 7.4) [Hansen 2004b]; 0.44 mM for D-fructose 6-phosphate (80°C, pH 7.4) [Hansen 2004b]; 1.1 mM for D-mannose 6-phosphate (80°C, pH 7.4) [Hansen 2004b]; 3.5 mM for D-glucose 6-phosphate (80°C, pH 7.4) [Hansen 2004b]
Subunits in Aeropyrum pernix: dimer (2 * 36000, SDS-PAGE, 2 * 36100, calculated) [Hansen 2004b]
Molecular weight in Aeropyrum pernix: 36000 Da (2 * 36000, SDS-PAGE, 2 * 36100, calculated) [Hansen 2004b]; 36100 Da (2 * 36000, SDS-PAGE, 2 * 36100, calculated) [Hansen 2004b]; 45000 Da (gel filtration) [Hansen 2004b]
pH optimum in Aeropyrum pernix: 7.6 [Hansen 2004b]
Temperature optimum in Aeropyrum pernix: 98 °C (or above) [Hansen 2004b]
Thermal stability in Aeropyrum pernix: 100 °C (melting temperature above 100°C) [Hansen 2004b]

Protein in Thermoplasma acidophilum: Ta1419 (Q9HIC2) (biunctional phosphoglucose/phosphomannose isomerase EC 5.3.1.9 and 5.3.1.8 resp.) [Hansen 2004b]
Substrates and products in Thermoplasma acidophilum: D-fructose 6-phosphate <=> D-glucose 6-phosphate [Hansen 2004b]; D-fructose 6-phosphate <=> D-mannose 6-phosphate [Hansen 2004b]; D-glucose 6-phosphate <=> D-fructose 6-phosphate [Hansen 2004b]; D-Mannose 6-phosphate <=> D-Fructose 6-phosphate [Hansen 2004b]
Inhibitors (-) in Thermoplasma acidophilum: 6-phosphogluconate [Hansen 2004b]; erythrose 4-phosphate [Hansen 2004b]
Ki in Thermoplasma acidophilum: 0.164 mM for erythrose 4-phosphate (80°C, pH 7.4) [Hansen 2004b]; 2-10 mM for 6-phosphogluconate (80°C, pH 7.4) [Hansen 2004b]
KM in Thermoplasma acidophilum: 0.2 mM for D-fructose 6-phosphate (80°C, pH 7.4) [Hansen 2004b]; 0.25 mM for D-mannose 6-phosphate (80°C, pH 7.4) [Hansen 2004b]; 0.72 mM for D-glucose 6-phosphate (80°C, pH 7.4) [Hansen 2004b]
Subunits in Thermoplasma acidophilum: dimer (2 * 35000, SDS-PAGE, 2 * 35150, calculated) [Hansen 2004b]
Molecular weight in Thermoplasma acidophilum: 35000 Da (2 * 35000, SDS-PAGE, 2 * 35150, calculated) [Hansen 2004b]; 35150 Da (2 * 35000, SDS-PAGE, 2 * 35150, calculated) [Hansen 2004b]; 48000 Da (gel filtration) [Hansen 2004b]; 67000 Da (analytical ultracentrifugation) [Hansen 2004b]
pH optimum in Thermoplasma acidophilum: 7.6 [Hansen 2004b]
Temperature optimum in Thermoplasma acidophilum: 75 °C [Hansen 2004b]
Thermal stability in Thermoplasma acidophilum: 86 °C (melting temperature) [Hansen 2004b]

Protein in Salmonella enterica: serovar typhimurium [Hansen 2005a]
Substrates and products in Salmonella enterica: D-fructose 6-phosphate <=> D-glucose 6-phosphate [Hansen 2005a]; D-glucose 6-phosphate <=> D-fructose 6-phosphate [Hansen 2005a]
Inhibitors (-) in Salmonella enterica: 6-phosphogluconate [Hansen 2005a]; EDTA [Hansen 2005a]; sorbitol-6-phosphate [Hansen 2005a]
Ki in Salmonella enterica: 0.36 mM for sorbitol-6-phosphate (pH 7.2, 37°C) [Hansen 2005a]; 3 mM for 6-phosphogluconate (pH 7.2, 37°C) [Hansen 2005a]; 120 mM for EDTA (pH 7.2, 37°C) [Hansen 2005a]
KM in Salmonella enterica: 1 mM for D-glucose 6-phosphate (pH 7.2, 37°C) [Hansen 2005a]; 3 mM for D-fructose 6-phosphate (pH 7.2, 37°C) [Hansen 2005a]
Subunits in Salmonella enterica: dimer (2 * 26834, calculated, 2 * 32000, SDS-PAGE) [Hansen 2005a]
Molecular weight in Salmonella enterica: 26834 Da (2 * 26834, calculated, 2 * 32000, SDS-PAGE) [Hansen 2005a]; 32000 Da (2 * 26834, calculated, 2 * 32000, SDS-PAGE) [Hansen 2005a]; 67000 Da (gel filtration) [Hansen 2005a]
pH optimum in Salmonella enterica: 7.2 [Hansen 2005a]
Temperature optimum in Salmonella enterica: 55 °C [Hansen 2005a]
Thermal stability in Salmonella enterica: 64 °C (melting temperature) [Hansen 2005a]
Names used in Salmonella enterica: Cupin-PGI [Hansen 2005a]

Protein in Sinorhizobium meliloti: studied in [Hansen 2005a]
Substrates and products in Sinorhizobium meliloti: D-fructose 6-phosphate <=> D-glucose 6-phosphate [Hansen 2005a]; D-glucose 6-phosphate <=> D-fructose 6-phosphate [Hansen 2005a]
Inhibitors (-) in Sinorhizobium meliloti: EDTA [Hansen 2005a]; erythrose 4-phosphate [Hansen 2005a]; sorbitol-6-phosphate [Hansen 2005a]
Ki in Sinorhizobium meliloti: 0.54 mM for sorbitol-6-phosphate (pH 7.4, 50°C) [Hansen 2005a]; 1.8 mM for erythrose 4-phosphate (pH 7.4, 50°C) [Hansen 2005a]; 2-10 mM for EDTA (pH 7.4, 50°C) [Hansen 2005a]
KM in Sinorhizobium meliloti: 0.4 mM for D-glucose 6-phosphate (pH 7.4, 50°C) [Hansen 2005a]; 0.8 mM for D-fructose 6-phosphate (pH 7.4, 50°C) [Hansen 2005a]
Subunits in Sinorhizobium meliloti: dimer (2 * 34684, calculated, 2 * 27000, SDS-PAGE) [Hansen 2005a]
Molecular weight in Sinorhizobium meliloti: 27000 Da (2 * 34684, calculated, 2 * 27000, SDS-PAGE) [Hansen 2005a]; 34684 Da (2 * 34684, calculated, 2 * 27000, SDS-PAGE) [Hansen 2005a]; 43000 Da (gel filtration) [Hansen 2005a]
pH optimum in Sinorhizobium meliloti: 7.4 [Hansen 2005a]
Temperature optimum in Sinorhizobium meliloti: 57 °C [Hansen 2005a]
Thermal stability in Sinorhizobium meliloti: 58 °C (melting temperature) [Hansen 2005a]
Names used in Sinorhizobium meliloti: Cupin-PGI [Hansen 2005a]

Protein in Plasmodium falciparum: studied in [Srivastava 1992, Aoki 2010]
Natural substrates and products in Plasmodium falciparum: D-glucose 6-phosphate <=> D-fructose 6-phosphate [Aoki 2010]
Substrates and products in Plasmodium falciparum: D-glucose 6-phosphate -> D-fructose 6-phosphate [Srivastava 1992]
KM in Plasmodium falciparum: 0.228-0.278 mM for fructose 6-phosphate [Srivastava 1992]
Function in Plasmodium falciparum: metabolism (PGI is a key enzyme in glycolysis and glycogenesis catalyzing the second step of glycolysis) [Aoki 2010]
Subunits in Plasmodium falciparum: x * 66000, SDS-PAGE [Srivastava 1992]; x * 65000, recombinant enzyme, SDS-PAGE [Aoki 2010]
Molecular weight in Plasmodium falciparum: 66000 Da (x * 66000, SDS-PAGE) [Srivastava 1992]; 65000 Da (x * 65000, recombinant enzyme, SDS-PAGE) [Aoki 2010]
Crystal structure in Plasmodium falciparum: purified recombinant His-tagged enzyme, hanging drop vapour diffusion method, mixing 0.002 ml of both protein solution and reservoir solution, the latter containing 38% v/v PEG 400 and 0.2 M calcium acetate in 0.1 M sodium cacodylate-HCl, pH 6.5, equilibration over 0.5 ml of reservoir solution, 1 week, X-ray diffraction structure determination and analysis at 1.5 A resolution [Aoki 2010]
Cloning in Plasmodium falciparum: overexpression of His-tagged enzyme in Escherichia coli strain BL21 (DE3) [Aoki 2010]
Purification in Plasmodium falciparum: recombinant His-tagged enzyme from Escherichia coli strain BL21 (DE3) by nickel affinity chromatography and gel filtration to homogeneity [Aoki 2010]
Names used in Plasmodium falciparum: Glucose 6-phosphate isomerase [Aoki 2010]; GPI [Aoki 2010]; PGI [Aoki 2010]; PHI [Aoki 2010]; Phosphoglucose isomerase [Aoki 2010]; Phosphohexose isomerase [Aoki 2010]

Protein in Carassius auratus: studied in [Sun 2009]
Natural substrates and products in Carassius auratus: D-glucose 6-phosphate <=> D-fructose 6-phosphate [Sun 2009]; the multifunctional protein GPI shows specific and competitive inhibitory activity toward a myofibril-bound serine proteinase, MBSP, from Carassius auratus with a Ki of 320 nM, inhibition kinetics, while no inhibitory activity is identified toward other serine proteinases, such as white croaker MBSP and crucian carp trypsin, overview [Sun 2009]
Substrates and products in Carassius auratus: D-fructose 6-phosphate <=> D-glucose 6-phosphate [Sun 2009]
Metals and ions in Carassius auratus: Mg2+ (activates) [Sun 2009]
KM in Carassius auratus: 0.36 mM for D-fructose 6-phosphate (pH 8.0) [Sun 2009]
kcat in Carassius auratus: 18 s-1 for D-fructose 6-phosphate (pH 8.0) [Sun 2009]
Specific activity in Carassius auratus: 140 µmol/min/mg (purified enzyme, substrate fructose 6-phosphate, reverse reaction) [Sun 2009]
Function in Carassius auratus: physiological function (multifunctional protein GPI is an endogenous inhibitor to myofibril-bound serine proteinase, and may play a significant role in the regulation of muscular protein metabolism in vivo) [Sun 2009]
Source tissue in Carassius auratus: skeletal muscle [Sun 2009]
Subunits in Carassius auratus: heterodimer (1 * 55000 + 1 * 65000, SDS-PAGE) [Sun 2009]
Molecular weight in Carassius auratus: 55000 Da (1 * 55000 + 1 * 65000, SDS-PAGE) [Sun 2009]; 65000 Da (1 * 55000 + 1 * 65000, SDS-PAGE) [Sun 2009]; 120000 Da (gel filtration) [Sun 2009]
pH optimum in Carassius auratus: 8 (assay at, reverse reaction) [Sun 2009]
Purification in Carassius auratus: native enzyme 468fold from skeletal muscle to homogeneity by ammonium sulfate fractionation, anion exchange and cation exchange chromatography, followed by gel filtration [Sun 2009]
Names used in Carassius auratus: PGI [Sun 2009]

Protein in Trypanosoma brucei brucei: PGI (P13377) (GUTat 10.1) [Arsenieva 2009]
Natural substrates and products in Trypanosoma brucei brucei: D-glucose 6-phosphate <=> D-fructose 6-phosphate [Arsenieva 2009]
Substrates and products in Trypanosoma brucei brucei: D-glucose 6-phosphate <=> D-fructose 6-phosphate (the glucose 6-phosphate molecule is bound in an extended conformation in the active site of PGI, substrate binding structure, overview) [Arsenieva 2009]
Inhibitors (-) in Trypanosoma brucei brucei: 5-phosphoarabinonhydroxamic acid (competitive inhibition) [Arsenieva 2009]; Agaricic acid (irreversible inhibition) [Arsenieva 2009]; suramin (an anti-trypanosomal drug) [Arsenieva 2009]
Ki in Trypanosoma brucei brucei: 0.29 mM for suramin [Arsenieva 2009]
IC50 in Trypanosoma brucei brucei: 0.00005 mM for 5-phosphoarabinonhydroxamic acid [Arsenieva 2009]; 0.01 mM for Agaricic acid [Arsenieva 2009]
Specific activity in Trypanosoma brucei brucei: 48.5 µmol/min/mg (purified recombinant His-tagged enzyme) [Arsenieva 2009]
Function in Trypanosoma brucei brucei: metabolism (PGI is the second enzyme of glycolysis) [Arsenieva 2009]
Subunits in Trypanosoma brucei brucei: dimer (structure and active site conformation, overview) [Arsenieva 2009]
Crystal structure in Trypanosoma brucei brucei: purified recombinant His-tagged enzyme complexed with glucose 6-phosphate, by hanging drop vapor diffusion method at room temperature, 0.004 ml of protein solution with 28.4 mg/ml protein and 5 mM fructose 6-phosphate is mixed with 0.002 ml of reservoir solution containing 10% PEG 3350, 50 mM sodium citrate, and 50 mM dithiothreitol, a few days, X-ray diffraction structure determination and analysis at 1.6 A resolution. Although fructose 6-phosphate is added to the crystallization mixture, the enzyme shows bound gluose 6-phosphate at its active site in the crystals [Arsenieva 2009]
Cloning in Trypanosoma brucei brucei: expression of the His-tagged enzyme in Escherichia coli strain BL21(DE3) [Arsenieva 2009]
Purification in Trypanosoma brucei brucei: recombinant His-tagged enzyme from Escherichia coli strain BL21(DE3) by immobilized metal ion affinity chromatography [Arsenieva 2009]
Application in Trypanosoma brucei brucei: drug development (PGI might be a good target for species-specific drug design) [Arsenieva 2009]
Names used in Trypanosoma brucei brucei: Phosphoglucose isomerase [Arsenieva 2009]

References:
[Noltmann 1972] Noltmann, E.A. Aldose-ketose isomerases (1972), The Enzymes, 3rd Ed. (Boyer, P. D. , ed. ), 6, 271-354.
[Lee 1984] Lee, B.T.; Matheson, N.K. Phosphomannoisomerase and phosphoglucoisomerase in seeds of Cassia coluteoides and some other legumes that synthesize galactomannan (1984), Phytochemistry, 23, 983-987.
[Nosoh 1975] Nosoh, Y. Glucose-6-phosphate isomerase from Bacillus stearothermophilus (1975), Methods Enzymol., 41B, 383-387.
[Pradhan 1980] Pradhan, P.G.; Nadkarni, G.B. Functional multiplicity of phosphoglucose isomerase from Lactobacillus casei (1980), Biochim. Biophys. Acta, 615, 465-473.
[Schreyer 1980] Schreyer, R.; Böck, A. Phosphoglucose isomerase from Escherichia coli K10: purification, properties and formation under aerobic and anaerobic conditions (1980), Arch. Microbiol., 127, 289-298.
[Cini 1988] Cini, J.K.; Cook, P.F.; Gracy, R.W. Molecular basis for the isozymes of bovine glucose-6-phosphate isomerase (1988), Arch. Biochem. Biophys., 263, 96-106.
[Marchand 1989] Marchand, M.; Kooystra, U.; Wierenga, R.K.; Lambeir, A.M.; van Beeumen, J.; Opperdoes, F.R.; Michels, P.A.M. Glucosephosphate isomerase from Trypanosoma brucei. Cloning and characterization of the gene and analysis of the enzyme (1989), Eur. J. Biochem., 184, 455-464.
[Hsiao 1997] Hsiao, C.D.; Chou, C.C.; Hsiao, Y.Y.; Sun, Y.J.; Meng, M. Expression, purification, and crystallization of two isozymes of 6-phosphoglucose isomerase of Bacillus stearothermophilus (1997), J. Struct. Biol., 120, 196-200.
[Leriche 1996] Leriche, C.; Badet-Denisot, M.A.; Badet, B. Characterization of a phosphoglucose isomerase-like activity associated with the carboxy-terminal domain of Escherichia coli glucosamine-6-phosphate synthase (1996), J. Am. Chem. Soc., 118, 1797-1798.
[Srivastava 1992] Srivastava, I.K.; Schmidt, M.; Grall, M.; Certa, U.; Garcia, A.M.; Perrin, L.H. Identification and purification of glucose phosphate isomerase of Plasmodium falciparum (1992), Mol. Biochem. Parasitol., 54, 153-164.
[Rudolph 2004] Rudolph, B.; Hansen, T.; Schonheit, P. Glucose-6-phosphate isomerase from the hyperthermophilic archaeon Methanococcus jannaschii: characterization of the first archaeal member of the phosphoglucose isomerase superfamily (2004), Arch. Microbiol., 181, 82-87.
[Chou 2000] Chou, C.C.; Sun, Y.J.; Meng, M.; Hsiao, C.D. The crystal structure of phosphoglucose isomerase/autocrine motility factor/neuroleukin complexed with its carbohydrate phosphate inhibitors suggests its substrate/receptor recognition (2000), J. Biol. Chem., 275, 23154-23160.
[Sun 1999] Sun, Y.J.; Chou, C.C.; Chen, W.S.; Wu, R.T.; Meng, M.; Hsiao, C.D. The crystal structure of a multifunctional protein: phosphoglucose isomerase/autocrine motility factor/neuroleukin (1999), Proc. Natl. Acad. Sci. USA, 96, 5412-5417.
[Swan 2004a] Swan, M.K.; Hansen, T.; Schonheit, P.; Davies, C. Crystallization and preliminary X-ray diffraction analysis of phosphoglucose/phosphomannose isomerase from Pyrobaculum aerophilum (2004), Acta Crystallogr. Sect. D, 60, 1481-1483.
[Swan 2004b] Swan, M.K.; Hansen, T.; Schonheit, P.; Davies, C. Structural basis for phosphomannose isomerase activity in phosphoglucose isomerase from Pyrobaculum aerophilum: a subtle difference between distantly related enzymes (2004), Biochemistry, 43, 14088-14095.
[Hansen 2004a] Hansen, T.; Urbanke, C.; Schonheit, P. Bifunctional phosphoglucose/phosphomannose isomerase from the hyperthermophilic archaeon Pyrobaculum aerophilum (2004), Extremophiles, 8, 507-512.
[Gao 2005] Gao, H.; Chen, Y.; Leary, J.A. Kinetic measurements of phosphoglucose isomerase and phosphomannose isomerase by direct analysis of phosphorylated aldose-ketose isomers using tandem mass spectrometry (2005), Int. J. Mass Spectrom., 240, 291-299.
[Hansen 2005a] Hansen, T.; Schlichting, B.; Felgendreher, M.; Schonheit, P. Cupin-type phosphoglucose isomerases (Cupin-PGIs) constitute a novel metal-dependent PGI family representing a convergent line of PGI evolution (2005), J. Bacteriol., 187, 1621-1631.
[Hansen 2004b] Hansen, T.; Wendorff, D.; Schonheit, P. Bifunctional phosphoglucose/phosphomannose isomerases from the Archaea Aeropyrum pernix and Thermoplasma acidophilum constitute a novel enzyme family within the phosphoglucose isomerase superfamily (2004), J. Biol. Chem., 279, 2262-2272.
[Swan 2004c] Swan, M.K.; Hansen, T.; Schonheit, P.; Davies, C. A novel phosphoglucose isomerase (PGI)/phosphomannose isomerase from the crenarchaeon Pyrobaculum aerophilum is a member of the PGI superfamily: structural evidence at 1.16-A resolution (2004), J. Biol. Chem., 279, 39838-39845.
[Aoki 2010] Aoki, K.; Tanaka, N.; Kusakabe, Y.; Fukumi, C.; Haga, A.; Nakanishi, M.; Kitade, Y.; Nakamura, K.T. Crystallization and preliminary X-ray crystallographic study of phosphoglucose isomerase from Plasmodium falciparum (2010), Acta Crystallogr. Sect. F, 66, 333-336.
[Sun 2009] Sun, L.C.; Zhou, L.G.; Du, C.H.; Cai, Q.F.; Hara, K.; Su, W.J.; Cao, M.J. Glucose-6-phosphate isomerase is an endogenous inhibitor to myofibril-bound serine proteinase of crucian carp (Carassius auratus) (2009), J. Agric. Food Chem., 57, 5549-5555.
[Arsenieva 2009] Arsenieva, D.; Appavu, B.; Mazock, G.; Jeffery, C. Crystal structure of phosphoglucose isomerase from Trypanosoma brucei complexed with glucose-6-phosphate at 1.6 A resolution (2009), Proteins, 74, 72-80.
[Sanfelix-Haywood 2011] Sanfelix-Haywood, N.; Coll-Marques, J.M.; Yebra, M.J. Role of alpha-phosphoglucomutase and phosphoglucose isomerase activities at the branching point between sugar catabolism and anabolism in Lactobacillus casei (2011), J. Appl. Microbiol., 111, 433-442.